Candidate Homo sapiens genes, from OCR of the figure and alias matching: ECD, LRP6, LRP5, RHOA, CTNNB1, HES1, HEY1, HEY2, CDH2, SMAD4, GLI1, CDH1, HIF1A, SMO, SHH

Caption: Notch crosstalk with other signaling pathways. Activation of Notch receptors by ligand-presenting cells results in the release of the Notch intracellular domain (NICD), forming a transcriptional activator complex with CBF1, Suppressor of Hairless, Lag-1 (CSL) and mastermind-like protein 1 (MAML). It also interacts with other signaling pathways, for example, by binding to β-catenin and inducing its degradation. The Wnt/β-catenin pathway is involved in cell cycle regulation. NICD also interacts with hypoxia-inducible factor 1-alpha (HIF1a) during hypoxia enhancing HIF1a transactivating activity. Likewise, SMAD transcription factors, which are activated downstream the TGFR and BMP pathways, also interact with NICD/CSL complex. Interactions with additional pathways include communication with Sonic Hedgehog (SHH), where binding to Patched (Ptch) results in the release of Smoothened (Smo) and activation of a cascade of signaling centered in Gli. Hes1, a downstream target of Notch, represses GLI, while Gli activation by Smo triggers downstream genes such as HES1 and other stemness genes. Gene symbols used according to Genome Reference Consortium Human Build 37 (GRCh37).
Paper: Context Matters: NOTCH Signatures and Pathway in Cancer Progression and Metastasis. Julia O. Misiorek, et al. Cells. 2021 Jan;10(1):94. PMC7827494, Figure 2
Pathway figure: Notch crosstalk with other signaling pathways
